3-(4-Deoxy-beta-D-gluc-4-enuronosyl)-N-acetyl-D-glucosamine
KEGG compound C04794
Also called: 3-(4-Deoxy-alpha-L-threo-hex-4-enopyranosyluronic acid)-2-acetamido-2-deoxy-D-glucose

Properties
Formula: C14H21NO11
Exact mass: 379.1115
Mol weight: 379.3166

Reactions
Hyaluronate <=> n 3-(4-Deoxy-beta-D-gluc-4-enuronosyl)-N-acetyl-D-glucosamine (R02465, EC 4.2.2.1)

Comment
Same as: G02170

Cross-references
PubChem: 7357
ChEBI: 16126
NIKKAJI: J2.751.688B
